Pathway figure: Hexosamine Biosynthetic Pathway Links Innate Inflammation With Epithelial-Mesenchymal Plasticity in Airway Remodeling
Paper: The Hexosamine Biosynthetic Pathway Links Innate Inflammation With Epithelial-Mesenchymal Plasticity in Airway Remodeling. Allan R. Brasier, et al. Front Pharmacol. 2021;12:808735. PMC8727908, F5
Text mining of the figure suggests these Homo sapiens genes: SMARCA4, BRD4, MMP9, GFPT2, RELA, CDK9, POLL, POLI

Caption: BRD4 regulated transcription in EMP programs. Schematic view of MMP9, GFP2 and TGFb promoters in epithelial and mesenchymal-like (EMP) states. With activation of master transcription factors, BRD4 is repositioned from genomic sites including epithelial superenhancers to epithelial plasticity genes. Upon phosphorylation, plasticity genes are expressed through regulated transcriptional elongation, involving remodeling nucleosomes through BRD4-dependent HAT activity (; ; ; ).
